# syntaxin 1B/2/3
KEGG ortholog K08486
Symbol: STX1B_2_3

Pathways:
- SNARE interactions in vesicular transport (map04130)
- Synaptic vesicle cycle (map04721)

Diseases:
- Congenital diarrhea (H01174)
- Generalized epilepsy with febrile seizures plus (H02564)
- Retinal dystrophy and microvillus inclusion disease (H02655)

Functional classification:
- KEGG Orthology (KO) > Brite Hierarchies > Protein families: genetic information processing > Membrane trafficking
- KEGG Orthology (KO) > Brite Hierarchies > Protein families: signaling and cellular processes > Exosome
- Membrane trafficking > SNARE > Syntaxin (Qa) > Stx-PM
- Exosome > Exosomal proteins > Exosomal proteins of epithelial cells
- Exosome > Exosomal proteins > Exosomal proteins of other body fluids (saliva and urine)

Genes in model organisms:
- Homo sapiens (human): STX1B, STX2, STX3
- Mus musculus (house mouse): Stx2, Stx3, Stx1b
- Caenorhabditis elegans (nematode): syx-3, syx-2, syx-4
- Saccharomyces cerevisiae (budding yeast): SSO2, SSO1
- Arabidopsis thaliana (thale cress): SYP111, SYP125, SYP124, SYP112, SYP131, SYP121, SYP122, SYP123, SYP132
- Rattus norvegicus (rat): 103690878, Stx1b, Stx2, Stx3
- Danio rerio (zebrafish): stx2b, stx3b, stx2a, stx3a, stx1b
- Schizosaccharomyces pombe (fission yeast): psy1
- Oryza sativa japonica (Japanese rice): 107276534, 107276918, 4334356, 4340257, 4341413, 4342474, 4343440, 9272269

References:
- Pereira S et al. Nuclear localization of a novel human syntaxin 1B isoform. Gene 423:160-71 (2008) doi:10.1016/j.gene.2008.07.010
- Hirai Y. Molecular cloning of human epimorphin: identification of isoforms and their unique properties. Biochem Biophys Res Commun 191:1332-7 (1993) PMID:8466509
- Delgrossi MH et al. Human syntaxin 3 is localized apically in human intestinal cells. J Cell Sci 110 ( Pt 18):2207-14 (1997) PMID:9378770
